FMN regulon
Roseobacter sp. MED193, RegPrecise 3

Biological process: Riboflavin biosynthesis
Effector: Flavin mononucleotide
Regulator family: RF00050
Regulog: FMN - Rhodobacterales
Regulator type: RNA regulatory element
Size: 1 genes in 1 operons
Method: comparative genomics reconstruction; positions are relative to the first gene's start codon

Regulated operons:
Operon ribH2
  Element: GCGCTGTTCTCAGGG... at -292 (score 98.8)
  ribH2 (MED193_14447): 6,7-dimethyl-8-ribityllumazine synthase (EC 2.5.1.9)
